Compound: 3-[(4-Amino-6-chloro-1,3,5-triazin-2-yl)amino]benzenesulfonate
KEGG compound C20939

Properties
Formula: C9H8ClN5O3S
Exact mass: 301.0036
Mol weight: 301.71

Reactions
Reactive Blue 5 + 2 Hydrogen peroxide <=> Phthalate + 2,2'-Disulfonyl azobenzene + 3-[(4-Amino-6-chloro-1,3,5-triazin-2-yl)amino]benzenesulfonate + 2 H2O (R10915, EC 1.11.1.19)

Cross-references
PubChem: 254741401
